Glypican 2 network
Source: NCI Pathway Interaction Database, through Pathway Commons. Organism: Homo sapiens.
These relations were computed from reaction records, so a cited paper may support only one of the underlying steps.

Binary relations derived from the pathway's reactions:
- Found in complexes with one another: GPC2, MDK.

Genes (2): GPC2, MDK